Ubiquinone
Rattus norvegicus, Comparative Toxicogenomics Database, MeSH D014451

Ubiquinone results in increased activity of protein:
- Cat (PMID 20034476)

Interactions in context:
- Ubiquinone inhibits the reaction [Pilocarpine results in decreased expression of ALAD protein] (PMID 20584200)
- Ubiquinone inhibits the reaction [Dexamethasone results in increased activity of CASP3 protein] (PMID 35866224)
- 2-cyano-3-hydroxy-N-(4-(trifluoromethyl)phenyl)-2-hepten-6-ynamide inhibits the reaction [Ubiquinone affects the reaction [DHODH protein results in increased oxidation of 4,5-dihydroorotic acid]] (PMID 11248707)
- DHODH protein results in increased metabolism of Ubiquinone (PMID 9802339)
- teriflunomide inhibits the reaction [DHODH protein results in increased metabolism of Ubiquinone] (PMID 9802339)
- teriflunomide inhibits the reaction [Ubiquinone affects the reaction [DHODH protein results in increased oxidation of 4,5-dihydroorotic acid]] (PMID 11248707)
- Ubiquinone affects the reaction [DHODH protein results in increased oxidation of 4,5-dihydroorotic acid] (PMID 11248707)
- X 910279 inhibits the reaction [Ubiquinone affects the reaction [DHODH protein results in increased oxidation of 4,5-dihydroorotic acid]] (PMID 11248707)
- Ubiquinone inhibits the reaction [Dexamethasone results in increased activity of GPT protein] (PMID 35866224)

Effects on cell and tissue processes:
- Ubiquinone inhibits the reaction [Dexamethasone results in increased alkaline phosphatase activity], in Serum (PMID 35866224)
- Ubiquinone inhibits the reaction [Dexamethasone results in decreased cellular metabolic process], in Liver, Mitochondria (PMID 35866224)
- Ubiquinone inhibits the reaction [[Dexamethasone affects glutathione metabolic process] which results in decreased abundance of Glutathione], in Liver (PMID 35866224)
- Ubiquinone inhibits the reaction [Dexamethasone results in decreased glutathione peroxidase activity], in Liver (PMID 35866224)
- Ubiquinone inhibits the reaction [Dexamethasone results in increased L-aspartate:2-oxoglutarate aminotransferase activity], in Serum (PMID 35866224)
- Ubiquinone inhibits the reaction [[Dexamethasone affects lipid oxidation] which results in increased abundance of Malondialdehyde], in Liver (PMID 35866224)
- Ubiquinone inhibits the reaction [Dexamethasone results in increased mitochondrial depolarization], in Liver, Mitochondria (PMID 35866224)
- Ubiquinone inhibits the reaction [[Dexamethasone affects reactive oxygen species metabolic process] which results in increased abundance of Reactive Oxygen Species], in Liver (PMID 35866224)
- Ubiquinone inhibits the reaction [Dexamethasone results in decreased superoxide dismutase activity], in Liver (PMID 35866224)
